Pathway figure: Genetically-modified activation strategy facilitates the discovery of sesquiterpene-derived metabolites from Penicillium brasilianum
Paper: Genetically-modified activation strategy facilitates the discovery of sesquiterpene-derived metabolites from Penicillium brasilianum. Wenni He, et al. Synth Syst Biotechnol. 2025 Jun;10(2). PMC11745945, S1

Caption: Hypothetical metabolic pathway of arpenibisabolane C and arpenicarotanes
